An enzyme

## Reaction
- (1) UDP-alpha-D-glucose + crocetin = UDP + beta-D-glucosyl crocetin
- (2) UDP-alpha-D-glucose + beta-D-glucosyl crocetin = UDP + bis(beta-D-glucosyl) crocetin
- (3) UDP-alpha-D-glucose + beta-D-gentiobiosyl crocetin = UDP + beta-D-gentiobiosyl beta-D-glucosyl crocetin

## Reactions in KEGG
- UDP-glucose + Crocetin <=> UDP + beta-D-Glucosyl crocetin (R09757)
- UDP-glucose + beta-D-Glucosyl crocetin <=> UDP + Bis(beta-D-glucosyl) crocetin (R09758)
- UDP-glucose + beta-D-Gentiobiosyl crocetin <=> UDP + trans-Crocetin (beta-D-glucosyl) (beta-D-gentibiosyl) ester (R09759)

## Substrates
- UDP-alpha-D-glucose; crocetin; beta-D-glucosyl crocetin; beta-D-gentiobiosyl crocetin

## Products
- UDP; beta-D-glucosyl crocetin; bis(beta-D-glucosyl) crocetin; beta-D-gentiobiosyl beta-D-glucosyl crocetin

## Pathways
- Biosynthesis of various plant secondary metabolites (map00999)
- Metabolic pathways (map01100)
- Biosynthesis of secondary metabolites (map01110)

This enzyme is crocetin glucosyltransferase.
EC 2.4.1.271
Class: Transferases > Glycosyltransferases > Hexosyltransferases
Systematic name: UDP-alpha-D-glucose:crocetin 8-O-D-glucosyltransferase
Also called: crocetin GTase; UGTCs2; UGT75L6; UDP-glucose:crocetin glucosyltransferase; UDP-glucose:crocetin 8-O-D-glucosyltransferase

## Comment
- In the plants Crocus sativus and Gardenia jasminoides this enzyme esterifies a free carboxyl group of crocetin and some crocetin glycosyl esters. The enzyme from Gardenia can also form glucosyl esters with 4-coumarate, caffeate and ferulate [3].

## Orthologs
- crocetin glucosyltransferase (UGT75L6, UGTCs2, K21371)

## History
- EC 2.4.1.271 created 2011

## References
- Cote F et al. Properties of a glucosyltransferase involved in crocin synthesis. Plant Sci 153:55-63 (2000)
- Moraga AR et al. Glucosylation of the saffron apocarotenoid crocetin by a glucosyltransferase isolated from Crocus sativus stigmas. Planta 219:955-66 (2004) PMID:15605174
- Nagatoshi M et al. UGT75L6 and UGT94E5 mediate sequential glucosylation of crocetin to crocin in Gardenia jasminoides. FEBS Lett 586:1055-61 (2012) PMID:22569263
